Reaction: S-adenosyl-L-homocysteine + H(+) + Avermectin A1b aglycone = S-adenosyl-L-methionine + Avermectin B1b aglycone
Mass and charge balanced.
Compounds:
- S-adenosyl-L-homocysteine (MNXM1102167; chebi:57856), C14H20N6O5S, charge 0, SMILES NC1=NC=NC2=C1N=CN2[C@@H]1O[C@H](CSCC[C@H]([NH3+])C(=O)[O-])[C@@H](O)[C@H]1O
- H(+) (MNXM1; mnx:PROTON), H, charge 1, SMILES [H+]
- Avermectin A1b aglycone (MNXM7088; chebi:29526), C34H48O8, charge 0, SMILES CO[C@@H]1C(C)=C[C@H]2C(=O)O[C@H]3C[C@@H](C/C=C(\C)[C@@H](O)[C@@H](C)/C=C/C=C4\CO[C@H]1[C@@]42O)O[C@@]1(C=C[C@H](C)[C@@H](C(C)C)O1)C3
- S-adenosyl-L-methionine (MNXM1363767; chebi:59789), C15H23N6O5S, charge 1, SMILES C[S+](CC[C@H]([NH3+])C(=O)[O-])C[C@H]1O[C@@H](N2C=NC3=C2N=CN=C3N)[C@H](O)[C@@H]1O
- Avermectin B1b aglycone (MNXM5627; chebi:29538), C33H46O8, charge 0, SMILES CC1=C[C@H]2C(=O)O[C@H]3C[C@@H](C/C=C(\C)[C@@H](O)[C@@H](C)/C=C/C=C4\CO[C@H]([C@@H]1O)[C@@]42O)O[C@@]1(C=C[C@H](C)[C@@H](C(C)C)O1)C3

The same reaction in each source database:
- KEGG: Avermectin B1b aglycone + S-Adenosyl-L-methionine <=> Avermectin A1b aglycone + S-Adenosyl-L-homocysteine
- ModelSEED: S-Adenosyl-L-methionine + Avermectin B1b aglycone = S-Adenosyl-homocysteine + H+ + Avermectin A1b aglycone

Names: R06479
EC numbers: 2.1.1.-
Source identifiers: KEGG R06479, ModelSEED rxn04340
MetaNetX MNXR110284
